A KEGG ortholog group

Functional classification
* KEGG Orthology (KO) > Brite Hierarchies > Protein families: signaling and cellular processes > G protein-coupled receptors
* G protein-coupled receptors > Rhodopsin family > Peptide > BigLEN

Name of this ortholog: G protein-coupled receptor 171
KEGG ortholog K08441
Symbol: GPR171

Genes in model organisms
* Homo sapiens (human): GPR171
* Mus musculus (house mouse): Gpr171
* Rattus norvegicus (rat): Gpr171
* Danio rerio (zebrafish): gpr171

References
* Rossi L et al. Gpr171, a putative P2Y-like receptor, negatively regulates myeloid differentiation in murine hematopoietic progenitors. Exp Hematol 41:102-12 (2013) doi:10.1016/j.exphem.2012.09.007
